Polygodial, a Sesquiterpene Dialdehyde, Activates Apoptotic Signaling in Castration-Resistant Prostate Cancer Cell Lines by Inducing Oxidative Stress
Polygodial, a Sesquiterpene Dialdehyde, Activates Apoptotic Signaling in Castration-Resistant Prostate Cancer Cell Lines by Inducing Oxidative Stress. Reshmii Venkatesan, et al. Cancers (Basel). 2022 Nov;14(21):5260. PMC9656647, F14

Proposed mechanism of PG action in taxane-resistant CRPC cell lines. We identified that ROS generation by PG induces DNA damage and apoptosis by the intrinsic signaling apoptosis pathway, indicating that PG has a potential therapeutic effect on taxane-resistant PCa.

Text mining of the figure suggests these Homo sapiens genes: FRZB, BCL2, PARP1, APAF1, BIRC2, XIAP, BIRC3
